Curated chemical-gene interactions, Comparative Toxicogenomics Database (part 13 of 18)
Organism: Rattus norvegicus

- schizandrin B inhibits the reaction [the compound results in increased expression of SET mRNA] (PMID 31150632)
- schizandrin B inhibits the reaction [the compound results in increased expression of SETD4 mRNA] (PMID 31150632)
- schizandrin B inhibits the reaction [the compound results in increased expression of SF1 mRNA] (PMID 31150632)
- schizandrin B inhibits the reaction [the compound results in increased expression of SF3B4 mRNA] (PMID 31150632)
- schizandrin B inhibits the reaction [the compound results in decreased expression of SFI1 mRNA] (PMID 31150632)
- schizandrin B inhibits the reaction [the compound results in decreased expression of SFXN2 mRNA] (PMID 31150632)
- schizandrin B inhibits the reaction [the compound results in decreased expression of SFXN5 mRNA] (PMID 31150632)
- schizandrin B inhibits the reaction [the compound results in increased expression of SGMS2 mRNA] (PMID 31150632)
- schizandrin B inhibits the reaction [the compound results in decreased expression of SH3BGRL mRNA] (PMID 31150632)
- schizandrin B inhibits the reaction [the compound results in decreased expression of SH3BP5 mRNA] (PMID 31150632)
- schizandrin B inhibits the reaction [the compound results in decreased expression of SH3GL3 mRNA] (PMID 31150632)
- schizandrin B inhibits the reaction [the compound results in decreased expression of SH3GLB2 mRNA] (PMID 31150632)
- schizandrin B inhibits the reaction [the compound results in increased expression of SH3PXD2B mRNA] (PMID 31150632)
- schizandrin B inhibits the reaction [the compound results in decreased expression of SHANK2 mRNA] (PMID 31150632)
- schizandrin B inhibits the reaction [the compound results in increased expression of SHC1 mRNA] (PMID 31150632)
- schizandrin B inhibits the reaction [the compound results in decreased expression of SHF mRNA] (PMID 31150632)
- schizandrin B inhibits the reaction [the compound results in decreased expression of SHISA3 mRNA] (PMID 31150632)
- schizandrin B inhibits the reaction [the compound results in decreased expression of SHMT1 mRNA] (PMID 31150632)
- schizandrin B inhibits the reaction [the compound results in decreased expression of SIAE mRNA] (PMID 31150632)
- schizandrin B inhibits the reaction [the compound results in decreased expression of SIDT2 mRNA] (PMID 31150632)
- schizandrin B inhibits the reaction [the compound results in decreased expression of SIGIRR mRNA] (PMID 31150632)
- Quercetin inhibits the reaction [the compound results in increased expression of SIRT1 protein] (PMID 28347707)
- SIRT1 results in decreased susceptibility to the compound (PMID 23993977)
- 1,3,7,9-tetramethyluric acid inhibits the reaction [[Dietary Fats co-treated with Ethanol co-treated with the compound] results in decreased expression of SIRT3 protein] (PMID 35872049)
- [Dietary Fats co-treated with Ethanol co-treated with the compound] results in decreased expression of SIRT3 protein (PMID 35872049)
- schizandrin B inhibits the reaction [the compound results in decreased expression of SIRT3 mRNA] (PMID 31150632)
- schizandrin B inhibits the reaction [the compound results in decreased expression of SIRT4 mRNA] (PMID 31150632)
- schizandrin B inhibits the reaction [the compound results in decreased expression of SLC10A1 mRNA] (PMID 31150632)
- schizandrin B inhibits the reaction [the compound results in decreased expression of SLC10A5 mRNA] (PMID 31150632)
- schizandrin B inhibits the reaction [the compound results in increased expression of SLC12A4 mRNA] (PMID 31150632)
- schizandrin B inhibits the reaction [the compound results in decreased expression of SLC13A2 mRNA] (PMID 31150632)
- schizandrin B inhibits the reaction [the compound results in decreased expression of SLC13A3 mRNA] (PMID 31150632)
- schizandrin B inhibits the reaction [the compound results in increased expression of SLC16A1 mRNA] (PMID 31150632)
- schizandrin B inhibits the reaction [the compound results in decreased expression of SLC16A12 mRNA] (PMID 31150632)
- schizandrin B inhibits the reaction [the compound results in decreased expression of SLC16A2 mRNA] (PMID 31150632)
- schizandrin B inhibits the reaction [the compound results in decreased expression of SLC16A4 mRNA] (PMID 31150632)
- schizandrin B inhibits the reaction [the compound results in decreased expression of SLC16A7 mRNA] (PMID 31150632)
- schizandrin B inhibits the reaction [the compound results in decreased expression of SLC17A2 mRNA] (PMID 31150632)
- schizandrin B inhibits the reaction [the compound results in decreased expression of SLC17A5 mRNA] (PMID 31150632)
- schizandrin B inhibits the reaction [the compound results in decreased expression of SLC17A8 mRNA] (PMID 31150632)
- schizandrin B inhibits the reaction [the compound results in decreased expression of SLC19A2 mRNA] (PMID 31150632)
- schizandrin B inhibits the reaction [the compound results in decreased expression of SLC1A2 mRNA] (PMID 31150632)
- schizandrin B inhibits the reaction [the compound results in increased expression of SLC1A4 mRNA] (PMID 31150632)
- schizandrin B inhibits the reaction [the compound results in decreased expression of SLC22A1 mRNA] (PMID 31150632)
- schizandrin B inhibits the reaction [the compound results in decreased expression of SLC22A17 mRNA] (PMID 31150632)
- schizandrin B inhibits the reaction [the compound results in decreased expression of SLC22A18 mRNA] (PMID 31150632)
- schizandrin B inhibits the reaction [the compound results in decreased expression of SLC22A23 mRNA] (PMID 31150632)
- schizandrin B inhibits the reaction [the compound results in decreased expression of SLC22A5 mRNA] (PMID 31150632)
- schizandrin B inhibits the reaction [the compound results in decreased expression of SLC22A7 mRNA] (PMID 31150632)
- schizandrin B inhibits the reaction [the compound results in decreased expression of SLC22A7-PS1 mRNA] (PMID 31150632)
- schizandrin B inhibits the reaction [the compound results in decreased expression of SLC23A1 mRNA] (PMID 31150632)
- schizandrin B inhibits the reaction [the compound results in decreased expression of SLC25A10 mRNA] (PMID 31150632)
- schizandrin B inhibits the reaction [the compound results in decreased expression of SLC25A11 mRNA] (PMID 31150632)
- schizandrin B inhibits the reaction [the compound results in decreased expression of SLC25A12 mRNA] (PMID 31150632)
- schizandrin B inhibits the reaction [the compound results in decreased expression of SLC25A13 mRNA] (PMID 31150632)
- schizandrin B inhibits the reaction [the compound results in decreased expression of SLC25A15 mRNA] (PMID 31150632)
- schizandrin B inhibits the reaction [the compound results in decreased expression of SLC25A16 mRNA] (PMID 31150632)
- schizandrin B inhibits the reaction [the compound results in decreased expression of SLC25A23 mRNA] (PMID 31150632)
- schizandrin B inhibits the reaction [the compound results in decreased expression of SLC25A40 mRNA] (PMID 31150632)
- schizandrin B inhibits the reaction [the compound results in decreased expression of SLC25A42 mRNA] (PMID 31150632)
- schizandrin B inhibits the reaction [the compound results in decreased expression of SLC25A45 mRNA] (PMID 31150632)
- schizandrin B inhibits the reaction [the compound results in decreased expression of SLC25A48 mRNA] (PMID 31150632)
- schizandrin B inhibits the reaction [the compound results in decreased expression of SLC25A51 mRNA] (PMID 31150632)
- schizandrin B inhibits the reaction [the compound results in decreased expression of SLC27A2 mRNA] (PMID 31150632)
- schizandrin B inhibits the reaction [the compound results in decreased expression of SLC27A5 mRNA] (PMID 31150632)
- schizandrin B inhibits the reaction [the compound results in decreased expression of SLC29A1 mRNA] (PMID 31150632)
- schizandrin B inhibits the reaction [the compound results in decreased expression of SLC29A3 mRNA] (PMID 31150632)
- schizandrin B inhibits the reaction [the compound results in decreased expression of SLC2A12 mRNA] (PMID 31150632)
- schizandrin B inhibits the reaction [the compound results in decreased expression of SLC2A9 mRNA] (PMID 31150632)
- schizandrin B inhibits the reaction [the compound results in decreased expression of SLC30A10 mRNA] (PMID 31150632)
- schizandrin B inhibits the reaction [the compound results in increased expression of SLC30A7 mRNA] (PMID 31150632)
- schizandrin B inhibits the reaction [the compound results in decreased expression of SLC35A3 mRNA] (PMID 31150632)
- schizandrin B inhibits the reaction [the compound results in increased expression of SLC35B1 mRNA] (PMID 31150632)
- schizandrin B inhibits the reaction [the compound results in increased expression of SLC35E1 mRNA] (PMID 31150632)
- schizandrin B inhibits the reaction [the compound results in decreased expression of SLC35E2B mRNA] (PMID 31150632)
- schizandrin B inhibits the reaction [the compound results in increased expression of SLC35F2 mRNA] (PMID 31150632)
- schizandrin B inhibits the reaction [the compound results in increased expression of SLC35G1 mRNA] (PMID 31150632)
- schizandrin B inhibits the reaction [the compound results in decreased expression of SLC36A1 mRNA] (PMID 31150632)
- schizandrin B inhibits the reaction [the compound results in decreased expression of SLC37A4 mRNA] (PMID 31150632)
- schizandrin B inhibits the reaction [the compound results in decreased expression of SLC38A4 mRNA] (PMID 31150632)
- schizandrin B inhibits the reaction [the compound results in decreased expression of SLC39A5 mRNA] (PMID 31150632)
- schizandrin B inhibits the reaction [the compound results in increased expression of SLC39A6 mRNA] (PMID 31150632)
- schizandrin B inhibits the reaction [the compound results in decreased expression of SLC39A8 mRNA] (PMID 31150632)
- schizandrin B inhibits the reaction [the compound results in increased expression of SLC3A2 mRNA] (PMID 31150632)
- schizandrin B inhibits the reaction [the compound results in decreased expression of SLC43A1 mRNA] (PMID 31150632)
- schizandrin B inhibits the reaction [the compound results in decreased expression of SLC44A4 mRNA] (PMID 31150632)
- schizandrin B inhibits the reaction [the compound results in decreased expression of SLC45A3 mRNA] (PMID 31150632)
- schizandrin B inhibits the reaction [the compound results in decreased expression of SLC46A3 mRNA] (PMID 31150632)
- schizandrin B inhibits the reaction [the compound results in increased expression of SLC5A3 mRNA] (PMID 31150632)
- schizandrin B inhibits the reaction [the compound results in decreased expression of SLC6A12 mRNA] (PMID 31150632)
- schizandrin B inhibits the reaction [the compound results in decreased expression of SLC6A13 mRNA] (PMID 31150632)
- schizandrin B inhibits the reaction [the compound results in increased expression of SLC6A9 mRNA] (PMID 31150632)
- schizandrin B inhibits the reaction [the compound results in increased expression of SLC7A1 mRNA] (PMID 31150632)
- schizandrin B inhibits the reaction [the compound results in increased expression of SLC7A11 mRNA] (PMID 31150632)
- schizandrin B inhibits the reaction [the compound results in increased expression of SLC7A6OS mRNA] (PMID 31150632)
- schizandrin B inhibits the reaction [the compound results in decreased expression of SLCO1A1 mRNA] (PMID 31150632)
- schizandrin B inhibits the reaction [the compound results in decreased expression of SLCO1B2 mRNA] (PMID 31150632)
- schizandrin B inhibits the reaction [the compound results in decreased expression of SLCO2A1 mRNA] (PMID 31150632)
- schizandrin B inhibits the reaction [the compound results in decreased expression of SLCO2B1 mRNA] (PMID 31150632)
- schizandrin B inhibits the reaction [the compound results in decreased expression of SLFN5 mRNA] (PMID 31150632)
- schizandrin B inhibits the reaction [the compound results in increased expression of SLU7 mRNA] (PMID 31150632)
- the compound results in increased expression of and results in increased localization of and results in increased activity of SMAD1 protein (PMID 17525996)
- [the compound co-treated with Ethanol] results in increased phosphorylation of SMAD2 protein (PMID 30543783)
- methyl ferulate inhibits the reaction [[the compound co-treated with Ethanol] results in increased phosphorylation of SMAD2 protein] (PMID 30543783)
- [the compound co-treated with Ethanol] results in increased phosphorylation of SMAD3 protein (PMID 30543783)
- Drugs, Chinese Herbal inhibits the reaction [the compound results in increased expression of SMAD3 mRNA] (PMID 15818738)
- Drugs, Chinese Herbal inhibits the reaction [the compound results in increased expression of SMAD3 protein] (PMID 15818738, 17163593)
- methyl ferulate inhibits the reaction [[the compound co-treated with Ethanol] results in increased phosphorylation of SMAD3 protein] (PMID 30543783)
- Perindopril inhibits the reaction [the compound results in increased expression of SMAD3 protein] (PMID 16872305)
- Valsartan inhibits the reaction [the compound results in increased expression of SMAD3 protein] (PMID 16872305)
- FR 167653 inhibits the reaction [the compound results in increased expression of SMAD4 protein] (PMID 17334410)
- Carvedilol inhibits the reaction [the compound results in decreased expression of SMAD7 protein] (PMID 30254303)
- Drugs, Chinese Herbal inhibits the reaction [the compound results in decreased expression of SMAD7 protein] (PMID 17163593)
- Perindopril inhibits the reaction [the compound results in decreased expression of SMAD7 protein] (PMID 16872305)
- pirfenidone inhibits the reaction [the compound results in increased expression of SMAD7 mRNA] (PMID 12445421)
- schizandrin B inhibits the reaction [the compound results in decreased expression of SMAD7 mRNA] (PMID 31150632)
- Valsartan inhibits the reaction [the compound results in decreased expression of SMAD7 protein] (PMID 16872305)
- schizandrin B inhibits the reaction [the compound results in decreased expression of SMARCA2 mRNA] (PMID 31150632)
- schizandrin B inhibits the reaction [the compound results in increased expression of SMG8 mRNA] (PMID 31150632)
- schizandrin B inhibits the reaction [the compound results in decreased expression of SMIM1 mRNA] (PMID 31150632)
- schizandrin B inhibits the reaction [the compound results in decreased expression of SMIM19 mRNA] (PMID 31150632)
- schizandrin B inhibits the reaction [the compound results in decreased expression of SMIM22 mRNA] (PMID 31150632)
- schizandrin B inhibits the reaction [the compound results in decreased expression of SMIM24 mRNA] (PMID 31150632)
- schizandrin B inhibits the reaction [the compound results in decreased expression of SMIM8 mRNA] (PMID 31150632)
- schizandrin B inhibits the reaction [the compound results in decreased expression of SMLR1 mRNA] (PMID 31150632)
- schizandrin B inhibits the reaction [the compound results in increased expression of SMN1 mRNA] (PMID 31150632)
- schizandrin B inhibits the reaction [the compound results in increased expression of SMNDC1 mRNA] (PMID 31150632)
- Colforsin inhibits the reaction [the compound results in increased expression of SMO mRNA] (PMID 27590029)
- schizandrin B inhibits the reaction [the compound results in decreased expression of SMOC1 mRNA] (PMID 31150632)
- schizandrin B inhibits the reaction [the compound results in increased expression of SMOX mRNA] (PMID 31150632)
- Flavonoids inhibits the reaction [the compound results in increased activity of SMPD2 protein] (PMID 18226198)
- schizandrin B inhibits the reaction [the compound results in decreased expression of SMPD3 mRNA] (PMID 31150632)
- schizandrin B inhibits the reaction [the compound results in increased expression of SMPDL3B mRNA] (PMID 31150632)
- schizandrin B inhibits the reaction [the compound results in increased expression of SMS-PS2 mRNA] (PMID 31150632)
- schizandrin B inhibits the reaction [the compound results in increased expression of SMYD5 mRNA] (PMID 31150632)
- schizandrin B inhibits the reaction [the compound results in increased expression of SNAPC4 mRNA] (PMID 31150632)
- schizandrin B inhibits the reaction [the compound results in decreased expression of SNED1 mRNA] (PMID 31150632)
- schizandrin B inhibits the reaction [the compound results in decreased expression of SNRNP25 mRNA] (PMID 31150632)
- schizandrin B inhibits the reaction [the compound results in increased expression of SNRPA mRNA] (PMID 31150632)
- schizandrin B inhibits the reaction [the compound results in increased expression of SNRPA1 mRNA] (PMID 31150632)
- schizandrin B inhibits the reaction [the compound results in increased expression of SNRPD1 mRNA] (PMID 31150632)
- schizandrin B inhibits the reaction [the compound results in increased expression of SNX10 mRNA] (PMID 31150632)
- schizandrin B inhibits the reaction [the compound results in decreased expression of SNX17 mRNA] (PMID 31150632)
- schizandrin B inhibits the reaction [the compound results in decreased expression of SNX21 mRNA] (PMID 31150632)
- schizandrin B inhibits the reaction [the compound results in decreased expression of SNX24 mRNA] (PMID 31150632)
- schizandrin B inhibits the reaction [the compound results in decreased expression of SNX33 mRNA] (PMID 31150632)
- schizandrin B inhibits the reaction [the compound results in increased expression of SNX7 mRNA] (PMID 31150632)
- Ascorbic Acid inhibits the reaction [the compound results in decreased activity of SOD1 protein] (PMID 30676168)
- diallyl disulfide inhibits the reaction [the compound results in decreased expression of SOD1 mRNA] (PMID 24293383)
- Oils, Volatile inhibits the reaction [the compound results in decreased expression of SOD1 mRNA] (PMID 30578595)
- Thalidomide inhibits the reaction [the compound results in decreased activity of SOD1 protein] (PMID 17030452)
- Melatonin inhibits the reaction [the compound results in decreased expression of SOD2 protein] (PMID 26882442)
- schizandrin B inhibits the reaction [the compound results in increased expression of SOD2 mRNA] (PMID 31150632)
- schizandrin B inhibits the reaction [the compound results in decreased expression of SORBS3 mRNA] (PMID 31150632)
- cynandione A inhibits the reaction [the compound results in increased secretion of SORD protein] (PMID 10757424)
- schizandrin B inhibits the reaction [the compound results in decreased expression of SORD mRNA] (PMID 31150632)
- schizandrin B inhibits the reaction [the compound results in increased expression of SOWAHC mRNA] (PMID 31150632)
- schizandrin B inhibits the reaction [the compound results in decreased expression of SOX5 mRNA] (PMID 31150632)
- schizandrin B inhibits the reaction [the compound results in decreased expression of SOX6 mRNA] (PMID 31150632)
- schizandrin B inhibits the reaction [the compound results in increased expression of SPATA2L mRNA] (PMID 31150632)
- schizandrin B inhibits the reaction [the compound results in decreased expression of SPG11 mRNA] (PMID 31150632)
- schizandrin B inhibits the reaction [the compound results in decreased expression of SPG21 mRNA] (PMID 31150632)
- schizandrin B inhibits the reaction [the compound results in decreased expression of SPIDR mRNA] (PMID 31150632)
- schizandrin B inhibits the reaction [the compound results in decreased expression of SPINT2 mRNA] (PMID 31150632)
- schizandrin B inhibits the reaction [the compound results in increased expression of SPIRE1 mRNA] (PMID 31150632)
- schizandrin B inhibits the reaction [the compound results in increased expression of SPIRE2 mRNA] (PMID 31150632)
- schizandrin B inhibits the reaction [the compound results in increased expression of SPRYD3 mRNA] (PMID 31150632)
- schizandrin B inhibits the reaction [the compound results in increased expression of SPSB1 mRNA] (PMID 31150632)
- schizandrin B inhibits the reaction [the compound results in decreased expression of SPSB4 mRNA] (PMID 31150632)
- schizandrin B inhibits the reaction [the compound results in increased expression of SPTAN1 mRNA] (PMID 31150632)
- schizandrin B inhibits the reaction [the compound results in decreased expression of SPTBN2 mRNA] (PMID 31150632)
- schizandrin B inhibits the reaction [the compound results in increased expression of SPTLC2 mRNA] (PMID 31150632)
- schizandrin B inhibits the reaction [the compound results in decreased expression of SPTSSA mRNA] (PMID 31150632)
- Melatonin inhibits the reaction [the compound results in increased expression of SQSTM1 protein] (PMID 26882442)
- schizandrin B inhibits the reaction [the compound results in increased expression of SQSTM1 mRNA] (PMID 31150632)
- schizandrin B inhibits the reaction [the compound results in decreased expression of SRD5A1 mRNA] (PMID 31150632)
- schizandrin B inhibits the reaction [the compound results in increased expression of SRD5A3 mRNA] (PMID 31150632)
- Glycyrrhizic Acid inhibits the reaction [the compound results in increased expression of SREBF1 mRNA] (PMID 31918260)
- Silybin inhibits the reaction [the compound results in increased expression of SREBF1 mRNA] (PMID 31918260)
- schizandrin B inhibits the reaction [the compound results in increased expression of SRFBP1 mRNA] (PMID 31150632)
- schizandrin B inhibits the reaction [the compound results in increased expression of SRM mRNA] (PMID 31150632)
- schizandrin B inhibits the reaction [the compound results in increased expression of SRMS mRNA] (PMID 31150632)
- schizandrin B inhibits the reaction [the compound results in increased expression of SRP68 mRNA] (PMID 31150632)
- schizandrin B inhibits the reaction [the compound results in increased expression of SRPK1 mRNA] (PMID 31150632)
- schizandrin B inhibits the reaction [the compound results in increased expression of SRPRA mRNA] (PMID 31150632)
- schizandrin B inhibits the reaction [the compound results in increased expression of SRSF7 mRNA] (PMID 31150632)
- schizandrin B inhibits the reaction [the compound results in increased expression of SRXN1 mRNA] (PMID 31150632)
- schizandrin B inhibits the reaction [the compound results in decreased expression of ST3GAL3 mRNA] (PMID 31150632)
- schizandrin B inhibits the reaction [the compound results in decreased expression of ST3GAL6 mRNA] (PMID 31150632)
- schizandrin B inhibits the reaction [the compound results in increased expression of ST6GALNAC2 mRNA] (PMID 31150632)
- schizandrin B inhibits the reaction [the compound results in decreased expression of ST6GALNAC6 mRNA] (PMID 31150632)
- schizandrin B inhibits the reaction [the compound results in decreased expression of ST8SIA3 mRNA] (PMID 31150632)
- schizandrin B inhibits the reaction [the compound results in decreased expression of STAB2 mRNA] (PMID 31150632)
- schizandrin B inhibits the reaction [the compound results in decreased expression of STARD10 mRNA] (PMID 31150632)
- schizandrin B inhibits the reaction [the compound results in decreased expression of STARD4 mRNA] (PMID 31150632)
- schizandrin B inhibits the reaction [the compound results in decreased expression of STARD5 mRNA] (PMID 31150632)
- schizandrin B inhibits the reaction [the compound results in decreased expression of STAT1 mRNA] (PMID 31150632)
- schizandrin B inhibits the reaction [the compound results in decreased expression of STAT2 mRNA] (PMID 31150632)
- Rutin inhibits the reaction [the compound results in increased expression of STAT3 mRNA] (PMID 26062544)
- schizandrin B inhibits the reaction [the compound results in increased expression of STC1 mRNA] (PMID 31150632)
- schizandrin B inhibits the reaction [the compound results in increased expression of STEAP1 mRNA] (PMID 31150632)
- schizandrin B inhibits the reaction [the compound results in increased expression of STEAP2 mRNA] (PMID 31150632)
- schizandrin B inhibits the reaction [the compound results in decreased expression of STEAP3 mRNA] (PMID 31150632)
- schizandrin B inhibits the reaction [the compound results in decreased expression of STK16 mRNA] (PMID 31150632)
- schizandrin B inhibits the reaction [the compound results in increased expression of STK17B mRNA] (PMID 31150632)
- schizandrin B inhibits the reaction [the compound results in decreased expression of STMN1 mRNA] (PMID 31150632)
- schizandrin B inhibits the reaction [the compound results in increased expression of STRAP mRNA] (PMID 31150632)
- schizandrin B inhibits the reaction [the compound results in increased expression of STRN4 mRNA] (PMID 31150632)
- schizandrin B inhibits the reaction [the compound results in increased expression of STX18 mRNA] (PMID 31150632)
- schizandrin B inhibits the reaction [the compound results in decreased expression of STX2 mRNA] (PMID 31150632)
- schizandrin B inhibits the reaction [the compound results in decreased expression of STXBP4 mRNA] (PMID 31150632)
- schizandrin B inhibits the reaction [the compound results in decreased expression of SUCLA2 mRNA] (PMID 31150632)
- schizandrin B inhibits the reaction [the compound results in decreased expression of SUCLG1 mRNA] (PMID 31150632)
- schizandrin B inhibits the reaction [the compound results in decreased expression of SUGCT mRNA] (PMID 31150632)
- schizandrin B inhibits the reaction [the compound results in decreased expression of SULF2 mRNA] (PMID 31150632)
- schizandrin B inhibits the reaction [the compound results in decreased expression of SULT1A1 mRNA] (PMID 31150632)
- schizandrin B inhibits the reaction [the compound results in decreased expression of SULT1B1 mRNA] (PMID 31150632)
- schizandrin B inhibits the reaction [the compound results in decreased expression of SULT1C2A mRNA] (PMID 31150632)
- schizandrin B inhibits the reaction [the compound results in decreased expression of SULT1C2AL1 mRNA] (PMID 31150632)
- schizandrin B inhibits the reaction [the compound results in decreased expression of SULT2A1 mRNA] (PMID 31150632)
- schizandrin B inhibits the reaction [the compound results in decreased expression of SULT2A2 mRNA] (PMID 31150632)
- schizandrin B inhibits the reaction [the compound results in decreased expression of SULT2A6 mRNA] (PMID 31150632)
- schizandrin B inhibits the reaction [the compound results in increased expression of SULT4A1 mRNA] (PMID 31150632)
- schizandrin B inhibits the reaction [the compound results in decreased expression of SUOX mRNA] (PMID 31150632)
- schizandrin B inhibits the reaction [the compound results in increased expression of SUPT6H mRNA] (PMID 31150632)
- schizandrin B inhibits the reaction [the compound results in decreased expression of SUSD4 mRNA] (PMID 31150632)
- schizandrin B inhibits the reaction [the compound results in decreased expression of SYDE2 mRNA] (PMID 31150632)
- schizandrin B inhibits the reaction [the compound results in decreased expression of SYNGR1 mRNA] (PMID 31150632)
- schizandrin B inhibits the reaction [the compound results in increased expression of SYNPO mRNA] (PMID 31150632)
- schizandrin B inhibits the reaction [the compound results in decreased expression of SYT3 mRNA] (PMID 31150632)
- [Methionine co-treated with Betaine co-treated with Choline co-treated with Folic Acid] inhibits the reaction [the compound results in increased expression of TAB1 mRNA] (PMID 39736447)
- schizandrin B inhibits the reaction [the compound results in increased expression of TACC2 mRNA] (PMID 31150632)
- schizandrin B inhibits the reaction [the compound results in decreased expression of TACO1 mRNA] (PMID 31150632)
- schizandrin B inhibits the reaction [the compound results in increased expression of TAF1A mRNA] (PMID 31150632)
- schizandrin B inhibits the reaction [the compound results in increased expression of TAF1B mRNA] (PMID 31150632)
- schizandrin B inhibits the reaction [the compound results in increased expression of TAF1D mRNA] (PMID 31150632)
- schizandrin B inhibits the reaction [the compound results in increased expression of TAF7 mRNA] (PMID 31150632)
- schizandrin B inhibits the reaction [the compound results in decreased expression of TAFAZZIN mRNA] (PMID 31150632)
- schizandrin B inhibits the reaction [the compound results in decreased expression of TAMM41 mRNA] (PMID 31150632)
- schizandrin B inhibits the reaction [the compound results in decreased expression of TAPBPL mRNA] (PMID 31150632)
- schizandrin B inhibits the reaction [the compound results in increased expression of TARS1 mRNA] (PMID 31150632)
- schizandrin B inhibits the reaction [the compound results in decreased expression of TAS1R1 mRNA] (PMID 31150632)
- schizandrin B inhibits the reaction [the compound results in increased expression of TAX1BP3 mRNA] (PMID 31150632)
- schizandrin B inhibits the reaction [the compound results in decreased expression of TBC1D10C mRNA] (PMID 31150632)
- schizandrin B inhibits the reaction [the compound results in increased expression of TBC1D20 mRNA] (PMID 31150632)
- schizandrin B inhibits the reaction [the compound results in decreased expression of TBC1D24 mRNA] (PMID 31150632)

Compound: Carbon Tetrachloride (MeSH D002251)
